SynGO synapse annotation of Flot2
Organism: Mus musculus
Type: Gene Ontology causal activity model
Rationale: Flotillin-2 regulates in cooperation with Rab11a membrane trafficking processes in spines and participates in LTP-related AMPA receptor (GluA1) surface exposure in mouse hippocampal neurons. 13/4/2017 Pim Fig.1 A-G - shRNA KD of Reggie1 or reggie2 results in less spines --> regulation of dendritic spine organization - Reggie1 KO mouse no effect on spine number, but less spine synapses --> regulation of synapse organization Fig.1 G-J - Reggie1 and Reggie2 localize to synaptic component transport vesicles in dendrites. Fig.2 A,B - RFP-Reggie1 is co-transported with PSD-95 in dendrites Fig.2 C-Fig - Reggie1 KD causes reduction in number of spine synapses (measured as juxtaposed presynaptic FM4-64FX and postsynaptic PSD-95-EGFP staining). Fig.3 - Reggie1 KO cells show impaired transport of PSD-95, and reduced number of synapses (measured as juxtaposed synaptophysin/PSD-95 staining). Experimental description: Hippocampal neurons from 1 to 2 d old wt C57BL/6J and reggie-1 k.o. (Flot2-/-) mice. (p 32) Reggie-1 knock-out (k.o.; Flot2 -/-) C57BL/6J mice were generously provided by Tak W. Mak (The Campbell Family Institute for Breast Cancer Research, University Toronto, Canada; Berger et al., 2013). K.o. and wild type (wt) C57BL/6J mice were raised in the animal facility, University of Konstanz. Male and female mice, 1-2 d and 2 months old, were used. 20/3/2017 Pim - The species of overexpression constructs used in this paper are not relevant for species determination since they merely serve as specificity controls for KD/KO conditions. - Species of RFP-reggie1 (Fig.2A,B) was traced back to **rat** origin based on PMID:17854803: "Deletion mutants of reggie-1 were obtained by PCR using rat full-length reggie-1 cloned in pEGFP-N1 (Clontech, Heidelberg, Germany) (R1FL-EGFP)". This species does not prevent annotation to mouse species. - Species of PSD-95-EGFP was traced to rat by email communication with David Brendt: " 13 April 2017 19:34 This is rat. David"

Annotated activities:
1. activity of Flot2 [RNAi, cell-based assay, confocal microscopy, knockout, over expression analysis: PMID 27993509]
   part of: anterograde dendritic transport (occurs in glutamatergic synapse (part of hippocampal formation)) [PMID 27993509]

Gene products: Flot2